Organism: Homo sapiens

Regulation collected from pathway and interaction resources:
1. AR (Androgen receptor) regulates transcription of [this gene product] [HTRIdb; PMID 20610535]

Intercellular roles and location: intracellular, transmembrane

Target: TMEM232
Identifier: C9JQI7
Protein name: Transmembrane protein 232